SynGO synapse annotation of Lingo1
GO-CAM causal activity model. Organism: Mus musculus.
Rationale: Cultured hippocampal neurons were immunostained for endogenous synaptophysin (SYP), PSD95 (DLG4) and Lingo1. The latter partially co-localized with both pre- and post-synaptic marker proteins SYP and DLG4 in confocal microscopy. STED super-resolution microscopy showed Lingo1 localization at the presynapse. --- The experimental data annotated here will be included in an upcoming manuscript (by the SynGO consortium) that describes the SynGO 1.2 update, when a PMID is available this annotation will be updated with the respective reference.. Experimental description: Microscopy experiments were performed in cultured hippocampal mouse neurons. antibody: Alomone, APR-081, Rabbit, poly

Annotated activities:
1. activity of Lingo1 [cell-based assay, confocal microscopy, immunodetection assay, super-resolution microscopy: PMID 31171447]
   occurs in: presynapse (part of glutamatergic synapse (part of hippocampal formation)) [PMID 31171447]

Gene products: Lingo1